MNXR192604: PDH2

Reaction: acetyl-CoA + FMNH2 + CO2 + H(+) = FMN + pyruvate + CoA
Mass and charge balanced.
Compounds:
- acetyl-CoA (MNXM1104266; chebi:57288), C23H34N7O17P3S, charge -4, SMILES CC(=O)SCCNC(=O)CCNC(=O)[C@H](O)C(C)(C)COP(=O)([O-])OP(=O)([O-])OC[C@H]1O[C@@H](N2C=NC3=C2N=CN=C3N)[C@H](O)[C@@H]1OP(=O)([O-])[O-]
- FMNH2 (MNXM1107623; chebi:57618), C17H21N4O9P, charge -2, SMILES CC1=C(C)C=C2C(=C1)NC1=C(NC(=O)NC1=O)N2C[C@H](O)[C@H](O)[C@H](O)COP(=O)([O-])[O-]
- CO2 (MNXM13; chebi:16526), CO2, charge 0, SMILES O=C=O
- H(+) (MNXM1; mnx:PROTON), H, charge 1, SMILES [H+]
- FMN (MNXM1364147; chebi:17621), C17H21N4O9P, charge 0, SMILES CC1=C(C)C=C2C(=C1)N=C1C(=O)NC(=O)N=C1N2C[C@H](O)[C@H](O)[C@H](O)COP(=O)(O)O
- pyruvate (MNXM23; chebi:15361), C3H3O3, charge -1, SMILES CC(=O)C(=O)[O-]
- CoA (MNXM727276; chebi:57287), C21H32N7O16P3S, charge -4, SMILES CC(C)(COP(=O)([O-])OP(=O)([O-])OC[C@H]1O[C@@H](N2C=NC3=C2N=CN=C3N)[C@H](O)[C@@H]1OP(=O)([O-])[O-])[C@@H](O)C(=O)NCCC(=O)NCCS
EC numbers: 1.2.7.1 (pyruvate synthase)

The same reaction in each source database:
- BiGG PDH2: Acetyl-CoA + CO2 CO2 + Reduced FMN = Coenzyme A + FMN C17H19N4O9P + H+ + Pyruvate
- MetaCyc PYFLAVOXRE-RXN: pyruvate + coenzyme A + an oxidized flavodoxin + H+ <=> acetyl-CoA + CO2 + a reduced flavodoxin
- ModelSEED rxn10951 (PDH2; pyruvatedehydrogenase-FMNdependent): CoA + Pyruvate + FMN + H+ = CO2 + Acetyl-CoA + FMNH2
